Target: ZMAT2
Organism: Homo sapiens
Identifier: Q96NC0
Protein name: Zinc finger matrin-type protein 2

Regulation collected from pathway and interaction resources:
1. Signalling regulators without a cited paper, each activates ZMAT2: CLK1 [Wang]
2. Binding partners, no direction known: FXR2 [HuRI, IntAct; PMID 25416956, 32296183]; HTT [IntAct, Lit-BM-17; PMID 23275563, 32814053]; OPTN [HINT, IntAct; PMID 20195357, 32814053]; TRAF2 [HuRI, IntAct; PMID 25416956, 32296183]

Intercellular roles and location: intracellular